Zdhhc2, zinc finger, DHHC-type containing 2 (Rattus norvegicus)

Lipid-related gene in the LIPID MAPS Proteome Database (LMP012977). Gene ID 246326. UniProt Q2TGK4.

Synonyms: srec; DHHC2;
Alternate names: palmitoyltransferase ZDHHC2; rec; DHHC-2; small rec; zinc finger, DHHC domain containing 2; zinc finger DHHC domain-containing protein 2; membrane-associated DHHC2 zinc finger protein;
Map Location: 16q12.1
EC Number: 2.3.1.225
Catalytic Activity: Palmitoyl-CoA + [protein]-L-cysteine = [protein]-S-palmitoyl-L-cysteine + CoA
Similarity: Belongs to the DHHC palmitoyltransferase family
Similarity: Contains 1 DHHC-type zinc finger
Similarity: Contains DHHC-type zinc finger
GO function: protein-cysteine S-palmitoyltransferase activity (IEA); zinc ion binding (IEA)
GO component: integral component of membrane (IEA)
Domains: Zinc finger, DHHC-type, palmitoyltransferase